Glutamine--fructose-6-phosphate aminotransferase (Glutamine--fructose-6-phosphate aminotransferase [isomerizing] 1, GFPT1, UniProt Q06210)

Organism: Homo sapiens
EC: 2.6.1.16
Copies in the complex: 4

Function:
Controls the flux of glucose into the hexosamine pathway. Most likely involved in regulating the availability of precursors for N- and O-linked glycosylation of proteins.

Reactions catalysed:
Fructose 6-phosphate + L-Glutamine => Glucosamine 6-phosphate + L-Glutamic acid